Organisms with evidence: Saccharomyces cerevisiae, Arabidopsis thaliana, Peptoniphilus asaccharolyticus, Halobacterium salinarum, Pseudomonas savastanoi pv. phaseolicola
Source: MetaCyc
The source copy stores no step order; order and directions below are inferred from shared metabolites.

Reaction steps:
1. L-glutamate + H2O + NAD+ <=> 2-oxoglutarate + ammonium + NADH + H+ (EC 1.4.1.2)
   enzyme: glutamate dehydrogenase (NAD-dependent), gene not recorded (protein glutamate dehydrogenase α subunit)
   enzyme: NAD-dependent glutamate dehydrogenase [Saccharomyces cerevisiae], encoded by GDH2 (YDL215C)
   enzyme: glutamate dehydrogenase (NAD-dependent), gene not recorded (protein NAD-glutamate dehydrogenase subunit); activated by L-arginine, L-threonine, L-serine, L-lysine, L-histidine, L-methionine, L-asparagine, glycine, L-tryptophan, L-cysteine, L-valine, L-glutamine, L-alanine, L-tyrosine, L-leucine, L-aspartate, L-phenylalanine, L-isoleucine; inhibited by oxaloacetate (noncompetitive), hydroxylamine (competitive), adipate (competitive), succinate (noncompetitive), NADP+ (noncompetitive), glutarate (competitive), L-glutamate (noncompetitive), NADH (competitive), fumarate (noncompetitive), 2-oxoglutarate, (S)-malate (noncompetitive)
   enzyme: glutamate dehydrogenase, gene not recorded (protein glutamate dehydrogenase subunit)
   enzyme: glutamate dehydrogenase (NAD-dependent) [Arabidopsis thaliana], encoded by GDH2 (At5g07440)
   enzyme: glutamate dehydrogenase (NAD-dependent) [Peptoniphilus asaccharolyticus], encoded by gdhA (P28997)
   enzyme: glutamate dehydrogenase [Halobacterium salinarum], encoded by gdhA
   enzyme: glutamate dehydrogenase [Arabidopsis thaliana], encoded by GDH1
2. 2-oxoglutarate + oxygen + 2 H+ => ethene + 3 CO2 + H2O (EC 1.13.12.19)
   enzyme: 2-oxoglutarate oxygenase/decarboxylase (ethylene-forming) [Pseudomonas syringae], encoded by efe (P32021); cofactors: Fe2+; inhibited by 5,5'-dithio-bis-2-nitrobenzoate, EDTA, tiron
3. L-arginine + 2-oxoglutarate + oxygen => (S)-1-pyrroline-5-carboxylate + guanidinium + succinate + CO2 + H2O + H+ (EC 1.14.20.7)
   enzyme: 2-oxoglutarate-dependent ethylene/succinate-forming enzyme [Pseudomonas syringae], encoded by efe (P32021)

Genes (4): GDH2, gdhA, GDH1, efe

Pathway name: ethene biosynthesis IV (engineered)

Identifier: PWY-7126
Synonyms: ethylene biosynthesis IV (engineered)
Pathway class: Ethene Biosynthesis
Expected taxonomic range: Ascomycota; Pseudomonadota
